methylglyoxal degradation IV

Organism: Pseudomonas aeruginosa PAO1
Source: PAMDB

Proteins:
L-lactate dehydrogenase [cytochrome] (lldD, PA4771); Betaine aldehyde dehydrogenase (betB, PA5373)

Metabolites:
NADH; L-Lactic acid; Water; NADP; NADPH; Pyruvic acid; Hydrogen Ion; NAD; Pyruvaldehyde